MNXR197363: R04214

Reaction: Imidazolone acetate + H2O = N-formimidoyl-L-aspartate
Mass and charge balanced.
Compounds:
- Imidazolone acetate (MNXM1371171; seedM:cpd03055), C5H5N2O3, charge -1, SMILES O=C([O-])CC1=NCNC1=O
- H2O (WATER; mnx:WATER), H2O, charge 0, SMILES [H]O[H]
- N-formimidoyl-L-aspartate (MNXM3669; chebi:58748), C5H7N2O4, charge -1, SMILES [NH2+]=CN[C@@H](CC(=O)[O-])C(=O)[O-]
EC numbers: 3.5.2.-

The same reaction in each source database:
- ModelSEED rxn02942 (R04214): N-Formimino-L-aspartate = H2O + Imidazolone acetate
- ModelSEED rxn32258 (rxn800_p): H2O + Imidazolone acetate = N-Formimino-L-aspartate
- ModelSEED rxn32262 (rxn800_x): H2O + Imidazolone acetate = N-Formimino-L-aspartate
- ModelSEED rxn32291 (rxn800_m): H2O + Imidazolone acetate = N-Formimino-L-aspartate
